Published model iCR744: Vitamin B6 metabolism
Organism: an organism that the file does not name
1 reaction and 1 gene.
The model file names no subsystems; reactions are grouped by the subsystem or pathway that their identifiers have in BiGG, VMH, KEGG or MetaCyc, so a group may be only a fragment of its pathway.

reaction | equation | compartment | EC | gene rule | PMID
pyridoxine 5'-phosphate oxidase | o2 + pdx5p ⇌ h2o2 + h + pydx5p | cytoplasm | - | Rfer_2059 | -